# GATA1
Type: protein
Organism: Homo sapiens
Identifier: P15976
Protein name: Erythroid transcription factor

Targets:
GATA1 up-regulates the activity of Erythrocyte_differentiation (phenotype) (indirect). PMID 12032775
GATA1 up-regulates the activity of Megakaryocyte_differentiation (phenotype) (indirect). PMID 12032775
GATA1 up-regulates the activity of RUNX1 by binding. PMID 17725493
GATA1 up-regulates the activity of ZFPM1 by binding. PMID 21853041
GATA1 down-regulates the activity of SPI1 by binding. PMID 10753833
GATA1 up-regulates the activity of HDAC3 by relocalization. PMID 25726523
GATA1 up-regulates the activity of HDAC4 by relocalization. PMID 25726523
GATA1 increases the expression of AGGF1 by transcriptional regulation (indirect). PMID 19556247
GATA1 up-regulates the quantity of CYBB by transcriptional regulation. PMID 10734088
GATA1 increases the expression of FCER1A by transcriptional regulation (indirect). PMID 11971001
GATA1 increases the expression of FLI1 by transcriptional regulation (indirect). PMID 10523830
GATA1 increases the expression of GATA1 by transcriptional regulation (indirect). PMID 12432220
GATA1 increases the expression of GFI1B by transcriptional regulation (indirect). PMID 19965638
GATA1 increases the expression of GP1BA by transcriptional regulation (indirect). PMID 17725493
GATA1 increases the expression of GP6 by transcriptional regulation (indirect). PMID 12359731, PMID 12377757
GATA1 increases the expression of GP9 by transcriptional regulation (indirect). PMID 15466856
GATA1 increases the expression of ITGA2B by transcriptional regulation (indirect). PMID 17725493
GATA1 increases the expression of KLF1 by transcriptional regulation (indirect). PMID 8195185
GATA1 increases the expression of MPL by transcriptional regulation (indirect). PMID 15466856
GATA1 increases the expression of NBEAL2 by transcriptional regulation (indirect). PMID 28082341
GATA1 increases the expression of RUNX1T1 by transcriptional regulation (indirect). PMID 20487545
GATA1 increases the expression of SPTA1 by transcriptional regulation (indirect). PMID 10037687
GATA1 increases the expression of TAL1 by transcriptional regulation (indirect). PMID 7632958
GATA1 represses the expression of CBFB by transcriptional regulation (indirect). PMID 19825991
GATA1 represses the expression of CEBPA by transcriptional regulation (indirect). PMID 19825991
GATA1 represses the expression of GATA2 by transcriptional regulation. PMID 12432220, PMID 21853041
GATA1 represses the expression of HBG1 by transcriptional regulation (indirect). PMID 20395365
GATA1 represses the expression of HBG2 by transcriptional regulation (indirect). PMID 20395365
GATA1 represses the expression of HOXA10 by transcriptional regulation (indirect). PMID 17688409
GATA1 represses the expression of KIT by transcriptional regulation (indirect). PMID 27858941
GATA1 represses the expression of ZNF268 by transcriptional regulation (indirect). PMID 22235304